Hadha: innate immunity interactions
Curated in InnateDB. Organism: Mus musculus.

- Eed interacts with Hadha (physical association). coimmunoprecipitation, stem cell, embryo, PMID 24457600; affinity chromatography technology, PMID 24457600